# Spermidine
Organism: Homo sapiens

Receptors in cell-cell communication lists:
KCNJ4 (Inward rectifier potassium channel 4): listed by MEBOCOST; metabolite channel